Type: synthetic organic

Targets:
- farnesyl diphosphate synthase [FDPS] (inhibitor, inhibition; pKi 6.9; human; PMID 18327899)
- farnesyl diphosphate synthase [FDPS] (inhibitor, inhibition; pKi 8.8; human; PMID 18327899)
- farnesyl diphosphate synthase [FDPS] (inhibitor, inhibition; pIC50 6.2; human; PMID 18327899)
- farnesyl diphosphate synthase [FDPS] (inhibitor, inhibition; pIC50 7.9; human; PMID 18327899)

Ligand: NE58027